Curated chemical-gene interactions, Comparative Toxicogenomics Database
Organism: Homo sapiens

The compound results in decreased activity of protein:
- FLT3 (PMID 16038735)

Interactions in context:
- the compound inhibits the reaction [VEGFA protein results in increased abundance of phosphatidylbutanol] (PMID 14704231)

Compound: SU 5614 (MeSH C416849)
